Olfr166 (MGI:MGI:3030000)
GO-CAM causal activity model. Organism: Mus musculus.

Annotated activities:
- Or2l13 acts causally upstream of or within sensory perception of smell [sequence alignment: PMID 14611657]
- Or2l13 acts causally upstream of or within G protein-coupled receptor signaling pathway [sequence alignment: PMID 14611657]
- Or2l13 has olfactory receptor activity [sequence alignment: PMID 14611657]
Other statements:
- Or2l13 (located in membrane) [sequence alignment: PMID 14611657]